Relations of Homo sapiens ATP4A in Comparative Toxicogenomics Database, through Pathway Commons
Pathway Commons computed the links between genes from records about chemicals. Many just mean that two genes share a chemical or a treatment in the cited papers.

ATP4A has its state changed by ADIPOQ [PMID 19081562, 27156127]; AKR1C3 [PMID 19010312, 20036328, 27156127]; BMP15 [PMID 22366471, 27156127]; BMP2 [PMID 23313114, 27156127]; CGA [PMID 19501113, 20378682, 22451503, 27156127]; CGB3 [PMID 8263139, 18191855, 19368227, 20130263, 22429990, 22461451 and 2 more]; CGB5 [PMID 8263139, 18191855, 19368227, 20130263, 22429990, 22461451 and 2 more]; CGB8 [PMID 8263139, 18191855, 19368227, 20130263, 22429990, 22461451 and 2 more]; COMT [PMID 15288375, 27156127]; CYP19A1 [PMID 9435150, 16024248, 16030167, 16054388, 16569475, 21259292 and 4 more]; CYP1A1 [PMID 27156127, 31374317]; CYP2C19 [PMID 9714305, 27156127]; ESR1 [PMID 16061840, 27156127]; ESRRA [PMID 20351196, 27156127]; FGF8 [PMID 27156127]; FGF9 [PMID 22798350, 27156127]; FSHB [PMID 8263139, 17028438, 18535249, 19081562, 19501113, 22067323 and 12 more]; GDF9 [PMID 22366471, 27156127]; HSD17B1 [PMID 16054388, 18855374, 27156127]; HSD17B12 [PMID 16166196, 17280614, 17641292, 27156127]; HSD17B2 [PMID 16054388, 27156127]; HSD17B4 [PMID 16054388, 27156127]; HSD17B7 [PMID 16054388, 27156127]; IGF1 [PMID 17656051, 19081562, 21239528, 21315524, 22798350, 23152920 and 2 more]; IGF2 [PMID 24055520, 27156127].
ATP4A has its state changed by LHB [PMID 8263139, 19394185, 23433069, 27156127]; NAMPT [PMID 23315983, 27156127]; PRL [PMID 2943108, 12650681, 27156127]; SULT1E1 [PMID 27156127]; TGFB1 [PMID 18635743, 27156127]; TNF [PMID 16030167, 27156127].
ATP4A is affected by 17beta-estradiol [PMID 27156127]; 8-Br-cAMP [PMID 22079614]; N(alpha)-methyl-L-tryptophan [PMID 31054353]; N-methyl-4-phenylpyridinium [PMID 24810058]; aflatoxin B1 [PMID 27153756]; aldehyde [PMID 25014914]; all-trans-retinoic acid [PMID 31600526]; aristolochic acid A [PMID 33212167]; benzo[a]pyrene [PMID 27901495, 30157460]; butanal [PMID 26079696]; ethylparaben [PMID 37690743]; paracetamol [PMID 26690555]; pentanal [PMID 26079696]; propanal [PMID 26079696]; sodium arsenite [PMID 28589171]; valproic acid [PMID 29154799].
ATP4A is in a complex with ESR1.